Organism: Saccharomyces cerevisiae S288C
Source: CYC2008 curated catalogue

Subunits:
1. CSL4
2. DIS3
3. MTR3
4. RRP4
5. RRP40
6. RRP42
7. RRP43
8. RRP45
9. RRP46
10. SKI6

Method: Affinity Capture-MS
References: PMID 10465791

Complex: Cytoplasmic exosome complex